TPP regulon
Pseudoalteromonas tunicata D2, RegPrecise 3

Regulator family: RF00059
Regulog: TPP - Alteromonadales
Regulator type: RNA regulatory element
Size: 6 genes in 1 operons
Method: comparative genomics reconstruction; positions are relative to the first gene's start codon

Regulated operons:
Operon thiC-thiO-thiS-thiG-thiDE-thiF
  Element: GTTACTTGTCGGAGT... at -263 (score 58.9)
  thiC (PTD2_07759): Thiamin biosynthesis protein ThiC
  thiO (PTD2_07764): Glycine oxidase ThiO (EC 1.4.3.19)
  thiS (PTD2_07769): Sulfur carrier protein ThiS
  thiG (PTD2_07774): Thiazole biosynthesis protein ThiG
  thiDE (PTD2_07779): Phosphomethylpyrimidine kinase (EC 2.7.4.7) / Thiamin-phosphate pyrophosphorylase (EC 2.5.1.3)
  thiF (PTD2_07784): Sulfur carrier protein adenylyltransferase ThiF
